A mathematical model


Rules and equations
- d(V_membrane)/dt = (-(i_Na + i_t + i_ss + i_f + i_K1 + i_B_Na + i_B_K + i_NaK + I_Stim + I_CaB_convert_hinch + I_NaCa_convert_hinch + I_pCa_convert_hinch + I_LCC_convert_hinch)) / Cm
- d(m)/dt = (m_infinity - m) / tau_m
- d(h)/dt = (h_infinity - h) / tau_h
- d(j)/dt = (j_infinity - j) / tau_j
- d(r)/dt = (r_infinity - r) / tau_r
- d(s)/dt = (s_infinity - s) / tau_s_endo
- d(s_slow)/dt = (s_slow_infinity - s_slow) / tau_s_slow_endo
- d(r_ss)/dt = (r_ss_infinity - r_ss) / tau_r_ss
- d(s_ss)/dt = (s_ss_infinity - s_ss) / tau_s_ss
- d(y)/dt = (y_infinity - y) / tau_y
- d(z_1)/dt = (-(r_1 + r_5)) * z_1 + r_2 * z_2 + r_6 * z_3
- d(z_2)/dt = r_1 * z_1 - (r_2 + r_7) * z_2 + r_8 * z_4
- d(z_3)/dt = r_5 * z_1 - (r_6 + r_3) * z_3 + r_4 * z_4
- d(z)/dt = alpha_Tm * (1 - z) - beta_Tm * z
- d(Q_1)/dt = A_1 * dExtensionRatiodt - alpha_1 * Q_1
- d(Q_2)/dt = A_2 * dExtensionRatiodt - alpha_2 * Q_2
- d(Q_3)/dt = A_3 * dExtensionRatiodt - alpha_3 * Q_3
- d(Na_i)/dt = (-(i_Na + i_B_Na + I_NaCa_convert_hinch * 3 + i_NaK * 3 + i_f_Na)) * 1 / (V_myo_uL * F)
- d(K_i)/dt = (-(I_Stim + i_ss + i_B_K + i_t + i_K1 + i_f_K + (-2) * i_NaK)) * 1 / (V_myo_uL * F)
- d(TRPN)/dt = I_TRPN
- d(Ca_i_intracellular_ion_concentrations)/dt = beta_CMDN * (I_RyR_convert_hinch - I_SERCA + I_SR + I_TRPN - ((-2) * I_NaCa_convert_hinch + I_pCa_convert_hinch + I_CaB_convert_hinch + I_LCC_convert_hinch) / (2 * V_myo_uL * F))
- d(Ca_SR_intracellular_ion_concentrations)/dt = V_myo_uL / V_SR_uL * (-I_RyR_convert_hinch + I_SERCA - I_SR)
- stim_period = {500 if time >= 5000 and time <= 10000; otherwise 1000}
- I_Stim = {stim_amplitude if time - floor(time / stim_period) * stim_period >= 0 and time - floor(time / stim_period) * stim_period <= stim_duration; otherwise 0}
- FVRT = F * V_membrane / (R * T)
- FVRT_Ca_membrane = 2 * FVRT
- g_Na_endo = 1.33 * g_Na
- E_Na = R * T / F * ln(Na_o / Na_i)
- i_Na = g_Na_endo * m^3 * h * j * (V_membrane - E_Na)
- m_infinity = 1 / (1 + exp((V_sodium_current_m_gate + 45) / (-6.5)))
- tau_m = 1.36 / (0.32 * (V_sodium_current_m_gate + 47.13) / (1 - exp((-0.1) * (V_sodium_current_m_gate + 47.13))) + 0.08 * exp((-V_sodium_current_m_gate) / 11))
- h_infinity = 1 / (1 + exp((V_sodium_current_h_gate + 76.1) / 6.07))
- tau_h = {0.4537 * (1 + exp((-(V_sodium_current_h_gate + 10.66)) / 11.1)) if V_sodium_current_h_gate + 40 >= 0; otherwise 3.49 / (0.135 * exp((-(V_sodium_current_h_gate + 80)) / 6.8) + 3.56 * exp(0.079 * V_sodium_current_h_gate) + 310000 * exp(0.35 * V_sodium_current_h_gate))}
- j_infinity = 1 / (1 + exp((V_sodium_current_j_gate + 76.1) / 6.07))
- tau_j = {11.63 * (1 + exp((-0.1) * (V_sodium_current_j_gate + 32))) / exp((-2.535e-07) * V_sodium_current_j_gate) if V_sodium_current_j_gate + 40 >= 0; otherwise 3.49 / ((V_sodium_current_j_gate + 37.78) / (1 + exp(0.311 * (V_sodium_current_j_gate + 79.23))) * ((-127140) * exp(0.2444 * V_sodium_current_j_gate) - 3.474e-05 * exp((-0.04391) * V_sodium_current_j_gate)) + 0.1212 * exp((-0.01052) * V_sodium_current_j_gate) / (1 + exp((-0.1378) * (V_sodium_current_j_gate + 40.14))))}
- g_t_endo = 0.4647 * g_t
- E_K = R * T / F * ln(K_o / K_i)
- i_t = g_t_endo * r * (a_endo * s + b_endo * s_slow) * (V_membrane - E_K)
- r_infinity = 1 / (1 + exp((V_Ca_independent_transient_outward_K_current_r_gate + 10.6) / (-11.42)))
- tau_r = 1000 / (45.16 * exp(0.03577 * (V_Ca_independent_transient_outward_K_current_r_gate + 50)) + 98.9 * exp((-0.1) * (V_Ca_independent_transient_outward_K_current_r_gate + 38)))
- s_infinity = 1 / (1 + exp((V_Ca_independent_transient_outward_K_current_s_gate + 45.3) / 6.8841))
- tau_s_endo = 550 * exp(-((V_Ca_independent_transient_outward_K_current_s_gate + 70) / 25)^2) + 49
- s_slow_infinity = 1 / (1 + exp((V_Ca_independent_transient_outward_K_current_s_slow_gate + 45.3) / 6.8841))
- tau_s_slow_endo = 3300 * exp(-((V_Ca_independent_transient_outward_K_current_s_slow_gate + 70) / 30)^2) + 49
- i_ss = g_ss * r_ss * s_ss * (V_membrane - E_K)
- r_ss_infinity = 1 / (1 + exp((V_steady_state_outward_K_current_r_ss_gate + 11.5) / (-11.82)))
- tau_r_ss = 10000 / (45.16 * exp(0.03577 * (V_steady_state_outward_K_current_r_ss_gate + 50)) + 98.9 * exp((-0.1) * (V_steady_state_outward_K_current_r_ss_gate + 38)))
- s_ss_infinity = 1 / (1 + exp((V_steady_state_outward_K_current_s_ss_gate + 87.5) / 10.3))
- tau_s_ss = 2100
- i_K1 = (0.048 / (exp((V_membrane + 37) / 25) + exp((V_membrane + 37) / (-25))) + 0.01) * 0.001 / (1 + exp((V_membrane - (E_K + 76.77)) / (-17))) + g_K1 * (V_membrane - (E_K + 1.73)) / ((1 + exp(1.613 * F * (V_membrane - (E_K + 1.73)) / (R * T))) * (1 + exp((K_o - 0.9988) / (-0.124))))
- f_K = 1 - f_Na
- i_f_Na = g_f * y * f_Na * (V_membrane - E_Na)
- i_f_K = g_f * y * f_K * (V_membrane - E_K)
- i_f = i_f_Na + i_f_K
- y_infinity = 1 / (1 + exp((V_hyperpolarisation_activated_current_y_gate + 138.6) / 10.48))
- tau_y = 1000 / (0.11885 * exp((V_hyperpolarisation_activated_current_y_gate + 80) / 28.37) + 0.5623 * exp((V_hyperpolarisation_activated_current_y_gate + 80) / (-14.19)))
- i_B_Na = g_B_Na * (V_membrane - E_Na)
- i_B_K = g_B_K * (V_membrane - E_K)
- sigma = (exp(Na_o / 67.3) - 1) / 7
- i_NaK = i_NaK_max * 1 / (1 + 0.1245 * exp((-0.1) * V_membrane * F / (R * T)) + 0.0365 * sigma * exp((-V_membrane) * F / (R * T))) * K_o / (K_o + K_m_K) * 1 / (1 + (K_m_Na / Na_i)^4)
- expVL = exp((V_CaRU_Transitions - V_L) / del_VL)
- t_R = 1.17 * t_L
- alpha_p = expVL / (t_L * (expVL + 1))
- alpha_m = phi_L / t_L
- beta_poc = C_oc^2 / (t_R * (C_oc^2 + K_RyR^2))
- beta_pcc = Ca_i_CaRU_Transitions^2 / (t_R * (Ca_i_CaRU_Transitions^2 + K_RyR^2))
- beta_m = phi_R / t_R
- epsilon_pco = C_co * (expVL + a_CaRU_Transitions) / (tau_L * K_L * (expVL + 1))
- epsilon_pcc = Ca_i_CaRU_Transitions * (expVL + a_CaRU_Transitions) / (tau_L * K_L * (expVL + 1))
- epsilon_m = b * (expVL + a_CaRU_Transitions) / (tau_L * (b * expVL + a_CaRU_Transitions))
- mu_poc = (C_oc^2 + c * K_RyR^2) / (tau_R * (C_oc^2 + K_RyR^2))
- mu_pcc = (Ca_i_CaRU_Transitions^2 + c * K_RyR^2) / (tau_R * (Ca_i_CaRU_Transitions^2 + K_RyR^2))
- mu_moc = theta_R * d * (C_oc^2 + c * K_RyR^2) / (tau_R * (d * C_oc^2 + c * K_RyR^2))
- mu_mcc = theta_R * d * (Ca_i_CaRU_Transitions^2 + c * K_RyR^2) / (tau_R * (d * Ca_i_CaRU_Transitions^2 + c * K_RyR^2))
- C_cc = Ca_i_DS_Calcium_Concentrations
- C_co = (Ca_i_DS_Calcium_Concentrations + J_R / g_D * Ca_SR_DS_Calcium_Concentrations) / (1 + J_R / g_D)
- C_oc = {(Ca_i_DS_Calcium_Concentrations + J_L / g_D * Ca_o_DS_Calcium_Concentrations * FVRT_Ca_DS_Calcium_Concentrations * exp(-FVRT_Ca_DS_Calcium_Concentrations) / (1 - exp(-FVRT_Ca_DS_Calcium_Concentrations))) / (1 + J_L / g_D * FVRT_Ca_DS_Calcium_Concentrations / (1 - exp(-FVRT_Ca_DS_Calcium_Concentrations))) if abs(FVRT_Ca_DS_Calcium_Concentrations) > 1e-09; otherwise (Ca_i_DS_Calcium_Concentrations + J_L / g_D * Ca_o_DS_Calcium_Concentrations) / (1 + J_L / g_D)}
- C_oo = {(Ca_i_DS_Calcium_Concentrations + J_R / g_D * Ca_SR_DS_Calcium_Concentrations + J_L / g_D * Ca_o_DS_Calcium_Concentrations * FVRT_Ca_DS_Calcium_Concentrations * exp(-FVRT_Ca_DS_Calcium_Concentrations) / (1 - exp(-FVRT_Ca_DS_Calcium_Concentrations))) / (1 + J_R / g_D + J_L / g_D * FVRT_Ca_DS_Calcium_Concentrations / (1 - exp(-FVRT_Ca_DS_Calcium_Concentrations))) if abs(FVRT_Ca_DS_Calcium_Concentrations) > 1e-09; otherwise (Ca_i_DS_Calcium_Concentrations + J_R / g_D * Ca_SR_DS_Calcium_Concentrations + J_L / g_D * Ca_o_DS_Calcium_Concentrations) / (1 + J_R / g_D + J_L / g_D)}
- J_Rco = J_R * (Ca_SR_LCC_and_RyR_fluxes - Ca_i_LCC_and_RyR_fluxes) / (1 + J_R / g_D)
- J_Roo = {J_R * (Ca_SR_LCC_and_RyR_fluxes - Ca_i_LCC_and_RyR_fluxes + J_L / g_D * FVRT_Ca_LCC_and_RyR_fluxes / (1 - exp(-FVRT_Ca_LCC_and_RyR_fluxes)) * (Ca_SR_LCC_and_RyR_fluxes - Ca_o_LCC_and_RyR_fluxes * exp(-FVRT_Ca_LCC_and_RyR_fluxes))) / (1 + J_R / g_D + J_L / g_D * FVRT_Ca_LCC_and_RyR_fluxes / (1 - exp(-FVRT_Ca_LCC_and_RyR_fluxes))) if abs(FVRT_Ca_LCC_and_RyR_fluxes) > 1e-05; otherwise J_R * (Ca_SR_LCC_and_RyR_fluxes - Ca_i_LCC_and_RyR_fluxes + J_L / g_D * 1e-05 / (1 - exp(-1e-05)) * (Ca_SR_LCC_and_RyR_fluxes - Ca_o_LCC_and_RyR_fluxes * exp(-1e-05))) / (1 + J_R / g_D + J_L / g_D * 1e-05 / (1 - exp(-1e-05)))}
- J_Loc = {J_L * FVRT_Ca_LCC_and_RyR_fluxes / (1 - exp(-FVRT_Ca_LCC_and_RyR_fluxes)) * (Ca_o_LCC_and_RyR_fluxes * exp(-FVRT_Ca_LCC_and_RyR_fluxes) - Ca_i_LCC_and_RyR_fluxes) / (1 + J_L / g_D * FVRT_Ca_LCC_and_RyR_fluxes / (1 - exp(-FVRT_Ca_LCC_and_RyR_fluxes))) if abs(FVRT_Ca_LCC_and_RyR_fluxes) > 1e-05; otherwise J_L * 1e-05 / (1 - exp(-1e-05)) * (Ca_o_LCC_and_RyR_fluxes * exp(-1e-05) - Ca_i_LCC_and_RyR_fluxes) / (1 + J_L / g_D * 1e-05 / (1 - exp(-1e-05)))}
- J_Loo = {J_L * FVRT_Ca_LCC_and_RyR_fluxes / (1 - exp(-FVRT_Ca_LCC_and_RyR_fluxes)) * (Ca_o_LCC_and_RyR_fluxes * exp(-FVRT_Ca_LCC_and_RyR_fluxes) - Ca_i_LCC_and_RyR_fluxes + J_R / g_D * (Ca_o_LCC_and_RyR_fluxes * exp(-FVRT_Ca_LCC_and_RyR_fluxes) - Ca_SR_LCC_and_RyR_fluxes)) / (1 + J_R / g_D + J_L / g_D * FVRT_Ca_LCC_and_RyR_fluxes / (1 - exp(FVRT_Ca_LCC_and_RyR_fluxes))) if abs(FVRT_Ca_LCC_and_RyR_fluxes) > 1e-05; otherwise J_L * 1e-05 / (1 - exp(-1e-05)) * (Ca_o_LCC_and_RyR_fluxes * exp(-1e-05) - Ca_i_LCC_and_RyR_fluxes + J_R / g_D * (Ca_o_LCC_and_RyR_fluxes * exp(-1e-05) - Ca_SR_LCC_and_RyR_fluxes)) / (1 + J_R / g_D + J_L / g_D * 1e-05 / (1 - exp(-1e-05)))}
- denom = (alpha_p + alpha_m) * ((alpha_m + beta_m + beta_poc) * (beta_m + beta_pcc) + alpha_p * (beta_m + beta_poc))
- y_oc = alpha_p * beta_m * (alpha_p + alpha_m + beta_m + beta_pcc) / denom
- y_co = alpha_m * (beta_pcc * (alpha_m + beta_m + beta_poc) + beta_poc * alpha_p) / denom
- y_oo = alpha_p * (beta_poc * (alpha_p + beta_m + beta_pcc) + beta_pcc * alpha_m) / denom
- y_cc = alpha_m * beta_m * (alpha_m + alpha_p + beta_m + beta_poc) / denom
- y_ci = alpha_m / (alpha_p + alpha_m)
- y_oi = alpha_p / (alpha_p + alpha_m)
- y_ic = beta_m / (beta_pcc + beta_m)
- y_io = beta_pcc / (beta_pcc + beta_m)
- y_ii = 1 - y_oc - y_co - y_oo - y_cc - y_ci - y_ic - y_oi - y_io
- r_1 = y_oc * mu_poc + y_cc * mu_pcc
- r_2 = (alpha_p * mu_moc + alpha_m * mu_mcc) / (alpha_p + alpha_m)
- r_3 = beta_m * mu_pcc / (beta_m + beta_pcc)
- r_4 = mu_mcc
- r_5 = y_co * epsilon_pco + y_cc * epsilon_pcc
- r_6 = epsilon_m
- r_7 = alpha_m * epsilon_pcc / (alpha_p + alpha_m)
- r_8 = epsilon_m
- z_4 = 1 - z_1 - z_2 - z_3
- J_R1 = y_oo * J_Roo + J_Rco * y_co
- J_R3 = J_Rco * beta_pcc / (beta_m + beta_pcc)
- I_RyR_RyR_current = (z_1 * J_R1 + z_3 * J_R3) * N / V_myo_RyR_current
- J_L1 = J_Loo * y_oo + J_Loc * y_oc
- J_L2 = J_Loc * alpha_p / (alpha_p + alpha_m)
- I_LCC_LCC_current = (z_1 * J_L1 + z_2 * J_L2) * N / V_myo_LCC_current
- I_NaCa_hinch_Na_Ca_Exchanger = g_NCX * (exp(eta * FVRT) * Na_i^3 * Ca_o_pandit_standard_ionic_concentrations - exp((eta - 1) * FVRT) * Na_o^3 * Ca_i_intracellular_ion_concentrations) / ((Na_o^3 + K_mNa^3) * (Ca_o_pandit_standard_ionic_concentrations + K_mCa) * (1 + k_sat * exp((eta - 1) * FVRT)))
- I_SERCA = g_SERCA * Ca_i_intracellular_ion_concentrations^2 / (K_SERCA^2 + Ca_i_intracellular_ion_concentrations^2)
- I_pCa_hinch_Sarcolemmal_Ca_pump = g_pCa * Ca_i_intracellular_ion_concentrations / (K_mpCa + Ca_i_intracellular_ion_concentrations)
- E_Ca = R * T / (2 * F) * ln(Ca_o_pandit_standard_ionic_concentrations / Ca_i_intracellular_ion_concentrations)
- I_CaB_hinch_Background_Ca_current = g_CaB * (E_Ca - V_membrane)
- I_SR = g_SRl * (Ca_SR_intracellular_ion_concentrations - Ca_i_intracellular_ion_concentrations)
- beta_CMDN = (1 + k_CMDN * B_CMDN / (k_CMDN + Ca_i_intracellular_ion_concentrations)^2)^(-1)
- I_LCC_convert_hinch = (-1.5) * hinch_I_LCC * 2 * V_myo_uL * F
- I_NaCa_convert_hinch = I_NaCa_hinch_Na_Ca_Exchanger * V_myo_uL * F
- I_pCa_convert_hinch = I_pCa_hinch_Sarcolemmal_Ca_pump * 2 * V_myo_uL * F
- I_CaB_convert_hinch = (-I_CaB_hinch_Background_Ca_current) * 2 * V_myo_uL * F
- I_RyR_convert_hinch = 1.5 * hinch_I_RyR
- K_2 = alpha_r2 * z_p^n_Rel / (z_p^n_Rel + K_z^n_Rel) * (1 - n_Rel * K_z^n_Rel / (z_p^n_Rel + K_z^n_Rel))
- K_1 = alpha_r2 * z_p^(n_Rel - 1) * n_Rel * K_z^n_Rel / (z_p^n_Rel + K_z^n_Rel)^2
- z_max = (alpha_0 / (Ca_TRPN_50 / Ca_TRPN_Max)^n_Hill - K_2) / (alpha_r1 + K_1 + alpha_0 / (Ca_TRPN_50 / Ca_TRPN_Max)^n_Hill)
- Ca_50 = Ca_50ref * (1 + beta_1 * (lambda - 1))
- Ca_TRPN_50 = Ca_50 * Ca_TRPN_Max / (Ca_50 + k_Ref_off / k_on * (1 - (1 + beta_0 * (lambda - 1)) * 0.5 / gamma_trpn))
- alpha_Tm = alpha_0 * (Ca_b / Ca_TRPN_50)^n_Hill
- beta_Tm = alpha_r1 + alpha_r2 * z^(n_Rel - 1) / (z^n_Rel + K_z^n_Rel)
- k_off = {k_Ref_off * (1 - Tension / (gamma_trpn * T_ref)) if 1 - Tension / (gamma_trpn * T_ref) > 0.1; otherwise k_Ref_off * 0.1}
- I_TRPN = k_off * (Ca_TRPN_Max - TRPN) - k_on * Ca_i_intracellular_ion_concentrations * TRPN
- ExtensionRatio = {1 if time > 300000; otherwise 1}
- lambda_prev = ExtensionRatio
- dExtensionRatiodt = 0
- lambda = {ExtensionRatio if ExtensionRatio > 0.8 and ExtensionRatio <= 1.15; 1.15 if ExtensionRatio > 1.15; otherwise 0.8}
- overlap = 1 + beta_0 * (lambda - 1)
- T_Base = T_ref * z / z_max
- T_0 = T_Base * overlap
- Q = Q_1 + Q_2 + Q_3
- Tension = {T_0 * (a_niederer_Cross_Bridges * Q + 1) / (1 - Q) if Q < 0; otherwise T_0 * (1 + (a_niederer_Cross_Bridges + 2) * Q) / (1 + Q)}
- Ca_b = Ca_TRPN_Max - TRPN

Parameters
V_membrane (V) = -78.8 mV; R = 8314.5 mJ per mole K; T = 295 kelvin; F = 96487 C per mole; Cm = 0.0001 uF; stim_duration = 10 ms; stim_amplitude = -0.0006 uA; V_myo_cell_geometry (V_myo) = 25850 um3; V_SR = 2098 um3; V_myo_uL = 2.585e-05 uL; V_SR_uL = 2.098e-06 uL; g_Na = 0.0008 mSi
m = 0.0054828; V_sodium_current_m_gate (V) mV; time_sodium_current_m_gate (time) ms; h = 0.609513; V_sodium_current_h_gate (V) mV; time_sodium_current_h_gate (time) ms; j = 0.608763; V_sodium_current_j_gate (V) mV; time_sodium_current_j_gate (time) ms; g_t = 3.5e-05 mSi; a_endo = 0.583; b_endo = 0.417
r = 0.002542; V_Ca_independent_transient_outward_K_current_r_gate (V) mV; time_Ca_independent_transient_outward_K_current_r_gate (time) ms; s = 0.8823; V_Ca_independent_transient_outward_K_current_s_gate (V) mV; time_Ca_independent_transient_outward_K_current_s_gate (time) ms; s_slow = 0.42756; V_Ca_independent_transient_outward_K_current_s_slow_gate (V) mV; time_Ca_independent_transient_outward_K_current_s_slow_gate (time) ms; g_ss = 7e-06 mSi; r_ss = 0.0033545; V_steady_state_outward_K_current_r_ss_gate (V) mV
time_steady_state_outward_K_current_r_ss_gate (time) ms; s_ss = 0.266596; V_steady_state_outward_K_current_s_ss_gate (V) mV; time_steady_state_outward_K_current_s_ss_gate (time) ms; g_K1 = 2.4e-05 mSi; g_f = 1.45e-06 mSi; f_Na = 0.2; y = 0.0026369; V_hyperpolarisation_activated_current_y_gate (V) mV; time_hyperpolarisation_activated_current_y_gate (time) ms; g_B_Na = 8.015e-08 mSi; g_B_K = 1.38e-07 mSi
i_NaK_max = 9.5e-05 uA; K_m_K = 1.5 mM; K_m_Na = 10 mM; Na_o = 140 mM; Ca_o_pandit_standard_ionic_concentrations (Ca_o) = 1.2 mM; K_o = 5.4 mM; g_D = 0.065 um3 per ms; J_R = 0.02 um3 per ms; J_L = 0.000913 um3 per ms; N = 50000; V_CaRU_Transitions (V) mV; Ca_i_CaRU_Transitions (Ca_i) mM
V_L = -2 mV; del_VL = 7 mV; phi_L = 2.35; t_L = 1 ms; tau_L = 650 ms; tau_R = 2.43 ms; phi_R = 0.05; theta_R = 0.012; K_RyR = 0.041 mM; K_L = 0.00022 mM; a_CaRU_Transitions (a) = 0.0625; b = 14
c = 0.01; d = 100; Ca_i_DS_Calcium_Concentrations (Ca_i) mM; Ca_SR_DS_Calcium_Concentrations (Ca_SR) mM; Ca_o_DS_Calcium_Concentrations (Ca_o) mM; FVRT_Ca_DS_Calcium_Concentrations (FVRT_Ca); Ca_i_LCC_and_RyR_fluxes (Ca_i) mM; Ca_SR_LCC_and_RyR_fluxes (Ca_SR) mM; Ca_o_LCC_and_RyR_fluxes (Ca_o) mM; FVRT_Ca_LCC_and_RyR_fluxes (FVRT_Ca); z_1 = 0.98794; z_2 = 0.00887
z_3 = 0.003156; time_CaRU_reduced_states (time) ms; V_myo_RyR_current (V_myo) um3; V_myo_LCC_current (V_myo) um3; K_mNa = 87.5 mM; K_mCa = 1.38 mM; eta = 0.35; k_sat = 0.1; g_NCX = 0.0385 mM per ms; g_SERCA = 0.00045 mM per ms; K_SERCA = 0.0005 mM; g_pCa = 3.5e-06 mM per ms
K_mpCa = 0.0005 mM; g_CaB = 2.6875e-08 mM per mV ms; g_SRl = 1.8951e-05 per ms; k_CMDN = 0.002382 mM; B_CMDN = 0.05 mM; hinch_I_LCC mM per ms; hinch_I_RyR mM per ms; z = 0.020023; alpha_0 = 0.008 per ms; alpha_r1 = 0.002 per ms; alpha_r2 = 0.00175 per ms; n_Rel = 3
K_z = 0.15; n_Hill = 3; Ca_50ref = 0.00105 mM; z_p = 0.85; beta_1 = -4; Ca_TRPN_Max = 0.07 mM; k_on = 100 per mM ms; k_Ref_off = 0.2 per ms; gamma_trpn = 2; beta_0 = 4.9; T_ref = 56.2 N per mm2; a_niederer_Cross_Bridges (a) = 0.35
Q_1 = 0; Q_2 = 0; Q_3 = 0; A_1 = -29; A_2 = 138; A_3 = 129; alpha_1 = 0.03 per ms; alpha_2 = 0.13 per ms; alpha_3 = 0.625 per ms; Na_i = 11.28 mM; Ca_i_intracellular_ion_concentrations (Ca_i) = 0.00011423 mM; Ca_SR_intracellular_ion_concentrations (Ca_SR) = 0.72196 mM
K_i = 138.722 mM; TRPN = 0.0661796 mM

This is Terkildsen2008_CardiomyocyteFunction (BioModels MODEL7893871775).

Publication: PMID 18344258

This a model from the article:
Using Physiome standards to couple cellular functions for rat cardiac excitation-contraction.
Terkildsen JR, Niederer S, Crampin EJ, Hunter P, Smith NP. Exp Physiol. (2008) 93(7) pp 919-29; Pubmed ID: 18344258 ,
Abstract:
Scientific endeavour is reliant upon the extension and reuse of previous knowledge. The formalization of this process for computational modelling is facilitated by the use of accepted standards with which to describe and simulate models, ensuring consistency between the models and thus reducing the development and propagation of errors. CellML 1.1, an XML-based programming language, has been designed as a modelling standard which, by virtue of its import and grouping functions, facilitates model combination and reuse. Using CellML 1.1, we demonstrate the process of formalized model reuse by combining three separate models of rat cardiomyocyte function (an electrophysiology model, a model of cellular calcium dynamics and a mechanics model) which together make up the Pandit-Hinch-Niederer et al. cell model. Not only is this integrative model of rat electromechanics a useful tool for cardiac modelling but it is also an ideal framework with which to demonstrate both the power of model reuse and the challenges associated with this process. We highlight and classify a number of these issues associated with combining models and provide some suggested solutions.
This model was taken from the CellML repository and automatically converted to SBML.
The original model was: terkildsen_niederer_crampin_hunter_smith, 2008, version02
The original CellML model was created by:
Terkildsen, Jonna
ij.terkildsen(at)auckland.ac.nz
The University of Auckland
Auckland Bioengineering Institute